ModelSEED model template for Gram-negative bacteria, version 7. Each reaction is followed by the functional roles that bring it into a model.

L-Tyrosine <=> NH3 + 4-Coumarate (rxn00530; conditional)
H+ + 4-Coumarate => CO2 + 4-Vinylphenol (rxn02118; conditional)
NADPH + H+ + 4-Coumaroyl-CoA => NADP + CoA + p-Coumaraldehyde (rxn01181; conditional)
NADPH + H+ + p-Coumaraldehyde <=> NADP + p-Coumaryl alcohol (rxn02814; conditional)
UDP-glucose + p-Coumaryl alcohol <=> UDP + p-Coumaryl alcohol 4-O-glucoside (rxn02815; conditional)
NADP + CoA + Caffeyl aldehyde <=> NADPH + H+ + Caffeoyl-CoA (rxn01425; conditional)
ATP + CoA + Caffeate => PPi + AMP + H+ + Caffeoyl-CoA (rxn01427; conditional)
ATP + CoA + (E)-Cinnamate => PPi + AMP + H+ + Cinnamoyl-CoA (rxn01613; conditional)
NADP + CoA + Cinnamaldehyde <=> NADPH + H+ + Cinnamoyl-CoA (rxn01815; conditional)
H2O + Sinapine <=> H+ + Choline + Sinapate (rxn01714; conditional)
ATP + CoA + Sinapate => PPi + AMP + H+ + Sinapoyl-CoA (rxn01590; conditional)
NADPH + H+ + Sinapoyl-CoA => NADP + CoA + Sinapaldehyde (rxn01589; conditional)
NADPH + H+ + Sinapaldehyde <=> NADP + Sinapyl alcohol (rxn02758; conditional)
H2O + Syringin <=> D-Glucose + Sinapyl alcohol (rxn02574; conditional)
O2 + Caffeate => 2 H+ + 3-(2-Carboxyethenyl)-cis,cis-muconate (rxn02413; conditional)
S-Adenosyl-L-methionine + Caffeate <=> S-Adenosyl-homocysteine + H+ + Ferulate (rxn02414; conditional)
ATP + CoA + Ferulate => PPi + AMP + H+ + Feruloyl-CoA (rxn01571; conditional)
  requires: Feruloyl-CoA synthetase OR trans-feruloyl-CoA synthase (EC 6.2.1.34)
NADP + CoA + Ferulaldehyde <=> NADPH + H+ + Feruloyl-CoA (rxn01570; conditional)
H+ + Caffeate => CO2 + 3,4-Dihydroxystyrene (rxn02415; conditional)
UDP-glucose + Scopoletin <=> UDP + Scopolin (rxn02568; conditional)
UDP-glucose + trans-2-Hydroxycinnamate <=> UDP + beta-D-Glucosyl-2-coumarate (rxn02634; conditional)
beta-D-Glucosyl-2-coumarate <=> beta-D-Glucosyl-2-coumarinate (rxn03203; conditional)
H+ + 2-Coumarinate <=> H2O + Rattex (rxn03403; gapfilling)
H2O + beta-D-Glucosyl-2-coumarinate <=> D-Glucose + 2-Coumarinate (rxn03402; conditional)
NADPH + H+ + Caffeyl aldehyde <=> NADP + Caffeyl alcohol (rxn04425; conditional)
S-Adenosyl-L-methionine + Caffeyl alcohol <=> S-Adenosyl-homocysteine + H+ + Coniferol (rxn04429; conditional)
NADP + Coniferol <=> NADPH + H+ + Ferulaldehyde (rxn01887; conditional)
H2O + NAD + Ferulaldehyde <=> NADH + 2 H+ + Ferulate (rxn03970; conditional)
NADPH + O2 + H+ + Ferulate => H2O + NADP + 5-Hydroxyferulate (rxn02554; conditional)
S-Adenosyl-L-methionine + 5-Hydroxyferulate <=> S-Adenosyl-homocysteine + H+ + Sinapate (rxn01712; conditional)
UDP-glucose + H+ + Sinapate <=> UDP + 1-O-Sinapoyl-beta-D-glucose (rxn01713; conditional)
L-Malate + 1-O-Sinapoyl-beta-D-glucose <=> D-Glucose + Sinapoyl malate (rxn02382; conditional)
H2O + Coniferin <=> D-Glucose + Coniferol (rxn01889; conditional)
S-Adenosyl-L-methionine + Caffeyl aldehyde <=> S-Adenosyl-homocysteine + H+ + Ferulaldehyde (rxn04428; conditional)
H2O + NADP + Ferulaldehyde <=> NADPH + 2 H+ + Ferulate (rxn03971; conditional)
S-Adenosyl-L-methionine + Isoeugenol <=> S-Adenosyl-homocysteine + H+ + Isomethyleugenol (rxn05007; conditional)
UDP-glucose + Coniferol <=> UDP + Coniferin (rxn01888; conditional)
D-Glucose + Sinapine <=> Choline + 1-O-Sinapoyl-beta-D-glucose (rxn02207; conditional)
UDP-glucose + Sinapyl alcohol <=> UDP + Syringin (rxn02575; conditional)
H2O + p-Coumaryl alcohol 4-O-glucoside <=> D-Glucose + p-Coumaryl alcohol (rxn02816; conditional)
NADPH + 5-Hydroxyferuloyl-CoA => NADP + CoA + 5-Hydroxyconiferaldehyde (rxn04423; conditional)
NADPH + H+ + 5-Hydroxyconiferaldehyde <=> NADP + 5-Hydroxyconiferyl alcohol (rxn04424; conditional)
S-Adenosyl-L-methionine + 5-Hydroxyconiferyl alcohol <=> S-Adenosyl-homocysteine + H+ + Sinapyl alcohol (rxn04431; conditional)
NADPH + O2 + H+ + Ferulaldehyde => H2O + NADP + 5-Hydroxyconiferaldehyde (rxn04426; conditional)
S-Adenosyl-L-methionine + 5-Hydroxyconiferaldehyde <=> S-Adenosyl-homocysteine + H+ + Sinapaldehyde (rxn04430; conditional)
H2O + NAD + Sinapaldehyde <=> NADH + 2 H+ + Sinapate (rxn05142; conditional)
NADPH + O2 + H+ + Coniferol => H2O + NADP + 5-Hydroxyconiferyl alcohol (rxn04427; conditional)
S-Adenosyl-L-methionine + 5-Hydroxyferuloyl-CoA <=> S-Adenosyl-homocysteine + 2 H+ + Sinapoyl-CoA (rxn04432; conditional)
ATP + CoA + 5-Hydroxyferulate => PPi + AMP + 5-Hydroxyferuloyl-CoA (rxn04437; conditional)
H2O + NADP + Sinapaldehyde <=> NADPH + 2 H+ + Sinapate (rxn05143; conditional)

These steps belong to the pathway Phenylpropanoid biosynthesis.